Ligand: UDP-glucose
Type: metabolite

Targets:
GPR17 [Gpr17] (agonist; pEC50 7.1-7.3; mouse; PMID 18974869)
GPR17 [GPR17] (agonist; pEC50 5.9-9.5; human; PMID 20148890, 16990797)
P2Y14 receptor [P2RY14] (agonist, full agonist; pIC50 7.1; human; PMID 19339661)
P2Y14 receptor [P2ry14] (agonist, full agonist; pEC50 7.7; mouse; PMID 11735218)
P2Y14 receptor [P2ry14] (agonist, full agonist; pEC50 7.6; rat; PMID 11735218)